A tailoring enzyme of natural product biosynthesis.

Organism: Streptomyces bottropensis
Cluster: rishirilide B, rishirilide A (MIBiG BGC0001179)

Reaction 1: hydroxylation
  Cc1cc2cc3cccc(O)c3c(O)c2c(O)c1C(=O)CCC(C)C => CC1=C(C(=O)CCC(C)C)C(=O)c2c(cc3cccc(O)c3c2O)C1=O [intermediate]
  reaction SMARTS: [#6:1]1:[#6:24]:[#6:23]2:[#6:5](:[#6:6](-[#8:25]):[#6:7]3:[#6:19](-[#8]):[#6:11](-[#6:12](=[#8:18])-[#6:13]-[#6:14]-[#6:15](-[#6:17])-[#6:16]):[#6:10](-[#6:21]):[#6:9]:[#6:8]:3:[#6:22]:2):[#6:3](-[#8:4]):[#6:2]:1>>[#6:1]1:[#6:24]:[#6:23]2:[#6:5](:[#6:6](-[#8:25]):[#6:7]3:[#6:8](:[#6:22]:2)-[#6:9](=[#8:27])-[#6:10](-[#6:21])=[#6:11](-[#6:12](=[#8:18])-[#6:13]-[#6:14]-[#6:15](-[#6:16])-[#6:17])-[#6:19]-3=[#8:26]):[#6:3](-[#8:4]):[#6:2]:1
  evidence: Site-directed mutagenesis; doi:10.1007/s12033-021-00314-x

References: doi:10.1007/s12033-021-00314-x

The enzyme is RslO4, Monooxygenase in the Rishirilide Biosynthesis pathway forming a para-quinone substructure (MITE MITE0000087; uniprot W8QLE0, genpept AHL46722.1).